Possible Homo sapiens genes, matched automatically to the figure's text: PDLIM7, SRC, RELA, SYT1, GORASP1, WNK1, CD40, ARHGEF7, ASCC1, H3P40, IRF4, MIR155HG

Caption: A hypothetical model for IRF4 activation in EBV latency. Our present study has disclosed that IRF4 is activated through c-Src-mediated tyrosine phosphorylation, although c-Src is unlikely to be a direct kinase for IRF4. The level of the c-Src protein is elevated in EBV type 3 latency through an unknown mechanism. c-Src is activated (phosphorylated at Y418), probably in part by the LMP1/NF-κB axis. In addition to the LMP1 pathway, other lymphocyte-specific pathways may also contribute to IRF4 activation. IRF4 expression is induced by the LMP1/NF-κB axis. In addition, a recent report shows that the IRF4 protein is stabilized by the EBV latent antigen EBNA3C (). MAPK, mitogen-activated protein kinase.
Paper: Interferon Regulatory Factor 4 Is Activated through c-Src-Mediated Tyrosine Phosphorylation in Virus-Transformed Cells. Ling Wang, et al. J Virol. 2013 Sep;87(17):9672-9679. PMC3754115, F6
Pathway figure: A hypothetical model for IRF4 activation in EBV latency
